Pathway figure: Schematic illustration of the apoptosis signaling pathway in Drosophila and mammals
Paper: Apoptosis in Cellular Society: Communication between Apoptotic Cells and Their Neighbors. Yuhei Kawamoto, et al. Int J Mol Sci. 2016 Dec;17(12):2144. PMC5187944, F1
Text mining of the figure suggests these Drosophila melanogaster genes: HtrA2, Diap1, Dark, Dronc, Drice, Dcp-1

Caption: Schematic illustration of the apoptosis signaling pathway in Drosophila and mammals. The same colors and shapes represent functional homologous in both Drosophila melanogaster and mammals. In Drosophila, RHG proteins (Rpr, Hid, and Grim) produced by apoptotic stimuli inhibit the function of DIAP1 (Drosophila inhibitor of apoptosis protein 1). Dark (apaf-1 homologue) forms a complex (apoptosome) with the initiator caspase Dronc. Effector caspases DrICE and Dcp-1 are activated by the apoptosome, and the activated effector caspases promote cell death. Eiger (Drosophila TNFα ortholog) induces the JNK (c-Jun N-terminal kinase)-mediated cell-death pathway through Grindelwald (TNF receptor). In mammals, Smac and HtrA2 released from mitochondria block the function of IAP (Inhibitor of apoptosis protein). Mitochondria also secretes cytochrome c (cyt c), and the apoptosome which is consisted of cyt c, Apaf-1, and pro-caspase-9 activates effector caspases, such as Caspase-3 and Caspase-7. Cell death via initiator caspase-8 requires the activation of death ligands and receptor signaling (TNFα-TNF receptor and Fas-Fas ligand). TNFα, tumor necrosis factor α.
